Protein: HCLS1 (hematopoietic cell-specific Lyn substrate 1)
Species: Homo sapiens
Database: PhosphoSitePlus regulatory sites
Protein type: Adaptor/scaffold; Motility/polarity/chemotaxis
UniProt: P14317

Modified sites with a known effect (3):
- Y222 phosphorylation: MEAPTTAyKKTTPIE | function: activity, induced; molecular association, regulation | process: cell motility, induced | protein binding: ARPC2 (induced) | note: HS1 phosphorylation mediates neutrophil chemotaxis and induce Rac activation | PMID 22679023
- Y378 phosphorylation: EPEPENDyEDVEEMD | function: activity, induced; molecular association, regulation; intracellular localization | process: apoptosis, altered; cell motility, induced; cell motility, altered; cytoskeletal reorganization; transcription, altered | protein binding: ARPC2 (induced); VAV1 (induced) | PMID 16782030; 18587398; 22679023; 25723543; 9104825
- Y397 phosphorylation: EDEPEGDyEEVLEPE | function: activity, induced; molecular association, regulation; intracellular localization | process: apoptosis, altered; cell motility, induced; cell adhesion, altered; cytoskeletal reorganization; transcription, altered | protein binding: ARPC2 (induced); VAV1 (induced) | PMID 16782030; 18587398; 22679023; 25723543; 9104825
